toyocamycin biosynthesis (MetaCyc pathway; reactions matched in BKMS-react)

-  (EC 1.7.1): [(1R,2R,3S,4S)-4-{5-cyano-4-oxo-3H-pyrrolo[2,3-d]pyrimidin-7-yl}-2,3-dihydroxycyclopentyl]methyl phosphate + ammonium + NADP+ = 5-phospho-alpha-D-ribose-1-preQ0 + NADPH + H+
   note: natural substrates
   ids: MetaCyc RXN-12151
-  (EC 6.3.4): GTP + [(1R,2R,3S,4S)-4-{5-cyano-4-oxo-3H-pyrrolo[2,3-d]pyrimidin-7-yl}-2,3-dihydroxycyclopentyl]methyl phosphate + L-aspartate = succinylo-toyocamycin phosphate + GDP + phosphate + H+
   note: natural substrates
   ids: MetaCyc RXN-12152
-  (EC 2.4.2): 5-phospho-alpha-D-ribose-1-preQ0 + diphosphate = preQ0 + 5-phospho-alpha-D-ribose 1-diphosphate
   note: natural substrates
   ids: MetaCyc RXN-12150
-  (EC 4.3.2): succinylo-toyocamycin phosphate = toyocamycin phosphate + fumarate
   note: natural substrates
   ids: MetaCyc RXN-12153
-  (EC 3.1.3): toyocamycin phosphate + H2O = toyocamycin + phosphate
   note: natural substrates
   ids: MetaCyc RXN-12154
Gene names in square brackets are Swiss-Prot proteins with that EC number.